RHEA:51084: (4Z,7Z,10Z,13Z,16Z,19Z)-docosahexaenoate + reduced [NADPH--hemoprotein reductase] + O2 = 16,17-epoxy-(4Z,7Z,10Z,13Z,19Z)-docosapentaenoate + oxidized [NADPH--hemoprotein reductase] + H2O + H(+)

Left side:
- (4Z,7Z,10Z,13Z,16Z,19Z)-docosahexaenoate: CHEBI:77016; formula C22H31O2, charge -1; SMILES CC/C=C\C/C=C\C/C=C\C/C=C\C/C=C\C/C=C\CCC(=O)[O-]
- reduced [NADPH--hemoprotein reductase]: GENERIC:11964; reactive part FMNH2 (CHEBI:57618)
- O2 [dioxygen]: CHEBI:15379; formula O2, charge 0; SMILES O=O
Right side:
- 16,17-epoxy-(4Z,7Z,10Z,13Z,19Z)-docosapentaenoate [(4Z,7Z,10Z,13Z,19Z)-16,17-epoxydocosapentaenoate]: CHEBI:133932; formula C22H31O3, charge -1; SMILES CC/C=C\CC1OC1C/C=C\C/C=C\C/C=C\C/C=C\CCC(=O)[O-]
- oxidized [NADPH--hemoprotein reductase]: GENERIC:11965; reactive part FMN (CHEBI:58210)
- H2O [water]: CHEBI:15377; formula H2O, charge 0; SMILES O
- H(+) [hydron]: CHEBI:15378; formula H, charge 1; SMILES [H+]
Reaction SMILES (left to right): CC/C=C\C/C=C\C/C=C\C/C=C\C/C=C\C/C=C\CCC(=O)[O-].CC1=C(C)C=C2C(=C1)NC1=C(NC(=O)NC1=O)N2C[C@H](O)[C@H](O)[C@H](O)COP(=O)([O-])[O-].O=O>>CC/C=C\CC1OC1C/C=C\C/C=C\C/C=C\C/C=C\CCC(=O)[O-].CC1=C(C)C=C2C(=C1)/N=C1/C(=O)[N-]C(=O)N=C1N2C[C@H](O)[C@H](O)[C@H](O)COP(=O)([O-])[O-].[H]O[H].[H+]
Status: approved, chemically balanced.

Enzymes curated in Swiss-Prot (2 proteins, 1 organisms):
- Homo sapiens (Human): CYP4F8, Cytochrome P450 4F8 (P98187; physiological direction left-to-right; experimental; PMID:16112640); CYP4F12, Cytochrome P450 4F12 (Q9HCS2; physiological direction left-to-right; experimental; PMID:16112640)

Literature: PMID:16112640
